protein ELYS
KEGG ortholog K25129
Symbol: AHCTF1, ELYS

## Pathways
- Nucleocytoplasmic transport (map03013)

## Genes in model organisms
- Homo sapiens (human): AHCTF1
- Mus musculus (house mouse): Ahctf1
- Drosophila melanogaster (fruit fly): Elys
- Rattus norvegicus (rat): Ahctf1
- Danio rerio (zebrafish): ahctf1
- Schizosaccharomyces pombe (fission yeast): ely5

## Cross-references
- TC: 1.I.1.1

## References
- Kimura N et al. Identification of a novel transcription factor, ELYS, expressed predominantly in mouse foetal haematopoietic tissues. Genes Cells 7:435-46 (2002) doi:10.1046/j.1365-2443.2002.00529.x
- Asakawa H et al. Characterization of nuclear pore complex components in fission yeast Schizosaccharomyces pombe. Nucleus 5:149-62 (2014) doi:10.4161/nucl.28487
